Riboflavin metabolism in Saccharomyces cerevisiae S288C
Subsystem of Smallbone2013 - Yeast metabolic model with modular rate law (BioModels BIOMD0000000472), a genome-scale metabolic model of Saccharomyces cerevisiae S288C. It holds 5 reactions.
The model assigns no subsystems; reactions are grouped by the KEGG pathway of their KEGG reaction, so a group may be only a fragment of its pathway.

1. 3,4-dihydroxy-2-butanone-4-phosphate synthase
   D-ribulose 5-phosphate ⇌ 2-hydroxy-3-oxobutyl phosphate + formate  (cell)

2. riboflavin synthase
   2-hydroxy-3-oxobutyl phosphate + 5-amino-6-(D-ribitylamino)uracil ⇌ 6,7-dimethyl-8-(1-D-ribityl)lumazine + phosphate  (cell)

3. riboflavin synthase
   2 6,7-dimethyl-8-(1-D-ribityl)lumazine ⇌ 5-amino-6-(D-ribitylamino)uracil + riboflavin  (cell)

4. GTP cyclohydrolase II
   GTP ⇌ 2,5-diamino-4-hydroxy-6-(5-phosphoribosylamino)pyrimidine + diphosphate + formate  (cell)

5. 2,5-diamino-6-ribosylamino-4(3H)-pyrimidinone 5'-phosphate reductase (NADPH)
   2,5-diamino-4-hydroxy-6-(5-phosphoribosylamino)pyrimidine + NADPH ⇌ 2,5-diamino-6-(5-phosphono)ribitylamino-4(3H)-pyrimidinone + NADP(+)  (cell)